6-Hydroxymethyl-Dihydropterin Diphosphate Biosynthesis

ModelSEED biochemistry holds 13 reactions in this class.

Broader classes: Folate Biosynthesis; Vitamin Biosynthesis; Cofactor, Prosthetic Group, Electron Carrier, and Vitamin Biosynthesis

Pathways whose reactions all fall in this class (5):
- 6-hydroxymethyl-dihydropterin diphosphate biosynthesis I (5 reactions)
- 6-hydroxymethyl-dihydropterin diphosphate biosynthesis II (Methanocaldococcus) (7 reactions)
- 6-hydroxymethyl-dihydropterin diphosphate biosynthesis III (Chlamydia) (5 reactions)
- 6-hydroxymethyl-dihydropterin diphosphate biosynthesis IV (Plasmodium) (3 reactions)
- 6-hydroxymethyl-dihydropterin diphosphate biosynthesis V (Pyrococcus) (4 reactions)